Reaction: 1-20:5(5Z,8Z,11Z,14Z,17Z)-2-lysophosphatidylethanolamine (MNXM1091657) + (9Z,12Z,15Z)-octadecatrienoate (MNXM1108303) = Phosphatidylethanolamine(20:5(5Z,8Z,11Z,14Z,17Z)/18:3(9Z,12Z,15Z)) (MNXM1093905) + H2O (WATER)
Not balanced or not checked.
Compounds:
- 1-20:5(5Z,8Z,11Z,14Z,17Z)-2-lysophosphatidylethanolamine (MNXM1091657; biggM:1agpe205)
- (9Z,12Z,15Z)-octadecatrienoate (MNXM1108303; chebi:32387), C18H29O2, charge -1, SMILES CC/C=C\C/C=C\C/C=C\CCCCCCCC(=O)[O-]
- Phosphatidylethanolamine(20:5(5Z,8Z,11Z,14Z,17Z)/18:3(9Z,12Z,15Z)) (MNXM1093905; biggM:pe205n3183n3)
- H2O (WATER; mnx:WATER), H2O, charge 0, SMILES [H]O[H]

The same reaction in each source database:
- BiGG: H+ + Alpha-Linolenic acid, C18:3, n-3 + 1-20:5(5Z,8Z,11Z,14Z,17Z)-2-lysophosphatidylethanolamine = H2O H2O + Phosphatidylethanolamine(20:5(5Z,8Z,11Z,14Z,17Z)/18:3(9Z,12Z,15Z))

Names: Phospholipase A2 (20:5(5Z,8Z,11Z,14Z,17Z)/18:3(9Z,12Z,15Z)) (phosphatidylethanolamine)

Source identifiers: BiGG PLA2PE_EPA_ALNA_c
MetaNetX MNXR160955
